MNXR108560: gamma-glutamyl-beta-aminopropiononitrile amidohydrolase

Reaction: gamma-glutamyl-beta-aminopropiononitrile + H2O = H(+) + beta-aminopropionitrile + L-glutamate
Mass and charge balanced.
Compounds:
- gamma-glutamyl-beta-aminopropiononitrile (MNXM1104882; chebi:28092), C8H13N3O3, charge 0, SMILES N#CCCNC(=O)CC[C@H](N)C(=O)O
- H2O (WATER; mnx:WATER), H2O, charge 0, SMILES [H]O[H]
- H(+) (MNXM1; mnx:PROTON), H, charge 1, SMILES [H+]
- beta-aminopropionitrile (MNXM4482; chebi:27413), C3H6N2, charge 0, SMILES N#CCCN
- L-glutamate (MNXM741173; chebi:29985), C5H8NO4, charge -1, SMILES [NH3+][C@@H](CCC(=O)[O-])C(=O)[O-]
EC numbers: 2.3.2.2 (gamma-glutamyltransferase)

The same reaction in each source database:
- KEGG R03971 (gamma-glutamyl-beta-aminopropiononitrile amidohydrolase): 3-Aminopropiononitrile + L-Glutamate <=> gamma-Glutamyl-beta-aminopropiononitrile + H2O
- ModelSEED rxn14123 (gamma-Glutamyl-beta-aminopropiononitrile amidohydrolase; R03971): L-Glutamate + 3-Aminopropiononitrile = H2O + gamma-Glutamyl-3-aminopropiononitrile
